Organism: Pseudomonas aeruginosa PAO1
Location: Cytoplasmic
General function: regulation of transcription, DNA-templated, biosynthetic process
Specific function: catalytic activity, pyridoxal phosphate binding, sequence-specific DNA binding transcription factor activity

Protein: probable transcriptional regulator (PA2100)